A biochemical reaction

Equation
Dihydromonacolin L acid + Oxygen + [Reduced NADPH---hemoprotein reductase] <=> 3alpha-Hydroxy-3,5-dihydromonacolin L acid + [Oxidized NADPH---hemoprotein reductase] + H2O

Compounds
H2O (C00001, H2O)
Oxygen (C00007, O2)
[Reduced NADPH---hemoprotein reductase] (C03024)
[Oxidized NADPH---hemoprotein reductase] (C03161)
Dihydromonacolin L acid (C20851, C19H32O4)
3alpha-Hydroxy-3,5-dihydromonacolin L acid (C20852, C19H32O5)

Substrate-product pairs
Dihydromonacolin L acid / 3alpha-Hydroxy-3,5-dihydromonacolin L acid (RC03280)

Pathways
Biosynthesis of various other secondary metabolites (map00997)
Metabolic pathways (map01100)
Biosynthesis of secondary metabolites (map01110)

Modules
Lovastatin biosynthesis, malonyl-CoA => lovastatin acid (M00893)

Name of this reaction: dihydromonacolin L acid,[reduced NADPH---hemoprotein reductase]:oxygen oxidoreductase (3-hydroxylating)
KEGG reaction R10791

Enzymes
dihydromonacolin L hydroxylase (EC 1.14.14.124)
Transferred to (EC 1.14.13.197)

Orthologs
dihydromonacolin L/monacolin L hydroxylase (LOVA, CYP68R1, K20980)

Comment
the first step of two-step reaction (see R10793, R10791+R10792)

Cross-references
RHEA: 12207
